Biosynthetic pathway of omega-3 and omega-6 long-chain polyunsaturated fatty acids (LC-PUFAs) from essential fatty acids and the associations of rs174570 with PUFAs in the omega-3 and omega-6 pathways
FADS1-FADS2 genetic polymorphisms are associated with fatty acid metabolism through changes in DNA methylation and gene expression. Zhen He, et al. Clin Epigenetics. 2018;10:113. PMC6114248, F1

Biosynthetic pathway of ω-3 and ω-6 long-chain polyunsaturated fatty acids (LC-PUFAs) from essential fatty acids and the associations of rs174570 with PUFAs in the ω-3 and ω-6 pathways. LA and ALA are essential fatty acids that must be obtained from the diet and are converted to long-chain polyunsaturated fatty acids. LC-PUFAs are synthesized via a series of actions of elongases and desaturases. DPA and DHA are mainly obtained from the diet or indirectly obtained by de novo synthesis from essential fatty acids. Linear regression analysis with adjustments for age, sex, and BMI was performed. The associations between rs174570 and the PUFAs in the ω-3 and ω-6 pathways are shown with β and P values in the black boxes. LA, linoleic acid; GLA, gamma-linolenic acid; DGLA, dihomo-gamma-linolenic acid; EDA, eicosadienoic acid; AA, arachidonic acid; ADA, adrenic acid; ALA, α-linolenic acid; EPA, eicosapentaenoic acid; DPA, docosapentaenoic acid; DHA, docosahexaenoic acid; FADS, fatty acid desaturase

Automatic matches of the figure's words to Homo sapiens gene names (unchecked): FADS2, GLA, NAT8, RAPSN, MUSK, FLAD1, FADS1
